Ortholog: mannopine transport system ATP-binding protein
KEGG ortholog K11080
Symbol: attA1

## Pathways
  ABC transporters (map02010)

## Functional classification
  KEGG Orthology (KO) > Brite Hierarchies > Protein families: signaling and cellular processes > Transporters
  Transporters > ABC transporters, prokaryotic type > Mineral and organic ion transporters > Mannopine transporter

## Cross-references
  COG: COG3842
  TC: 3.A.1.11.3

## References
  Hong SB and Farrand SK. Functional role of the Ti plasmid-encoded catabolic mannopine cyclase in mannityl opine catabolism by Agrobacterium spp. J Bacteriol 176:3576-83 (1994) PMID:8206835
  Oger P et al. Octopine-type Ti plasmids code for a mannopine-inducible dominant-negative allele of traR, the quorum-sensing activator that regulates Ti plasmid conjugal transfer. Mol Microbiol 27:277-88 (1998) PMID:9484884
  Matthysse AG et al. Requirement for genes with homology to ABC transport systems for attachment and virulence of Agrobacterium tumefaciens. J Bacteriol 178:5302-8 (1996) PMID:8752352
